Text mining of the figure suggests these Homo sapiens genes: PLA1A, ENPP2, SMG1, DMBX1, LPA, LPAR1, LPAR3, CXCL8

Caption: Schematic illustration of IL-8 production in FLSs stimulated with PLA1A. Activated FLSs exposed PS on outer leaflet of cell membrane and presented this specific lipid substrate to extracellular PLA1A to produce lysoPS, which was subsequently converted by additional or FLSs-secreted ATX to produce LPA. LPA stimulated IL-8 production in an autocrine manner through activating LPA1/3 associated signaling pathway. IL-8 is a neutrophil chemotactic factor that plays a role in inflammation. Added heparin competitively bound to PLA1A to prevent surface-exposed PS from hydrolyzation. ATX inhibitor HA130 and LPA1/3 antagonist Ki16425 decreased secretion of IL-8 in FLSs through inhibiting ATX-LPAR axis.
Paper: Phospholipase A1 Member A Activates Fibroblast-like Synoviocytes through the Autotaxin-Lysophosphatidic Acid Receptor Axis. Yang Zhao, et al. Int J Mol Sci. 2021 Dec;22(23):12685. PMC8657932, F7
Pathway figure: Phospholipase A1 Member A Activates Fibroblast-like Synoviocytes through the Autotaxin-Lysophosphatidic Acid Receptor Axis
